CBX2 (Homo sapiens): relations recorded in Comparative Toxicogenomics Database
Gene-to-gene relations here were derived automatically, often by joining two papers through a shared chemical. They need not mean that one gene acts on the other.

CBX2 has its expression controlled by NOG [PMID 27188386]; PIK3CA [PMID 20453058]; TGFB1 [PMID 30165855].
CBX2 is affected by 17beta-estradiol [PMID 23019147, 30165855]; 2-methylcholine [PMID 21179406]; CGP 52608 [PMID 28238834]; Copper [PMID 20971185]; N(alpha)-methyl-L-tryptophan [PMID 31054353]; Silver [PMID 26014281]; aflatoxin B1 [PMID 30157460]; all-trans-retinoic acid [PMID 21934132]; benzo[a]pyrene [PMID 27901495, 32234424]; bis(2-ethylhexyl) phthalate [PMID 31163220]; bisphenol A [PMID 21786754, 27685785, 30903817]; calcitriol [PMID 16002434, 21592394]; carbamazepine [PMID 25979313]; cisplatin [PMID 27594783]; dicrotophos [PMID 28302478]; dorsomorphin [PMID 27188386]; lead(0) [PMID 28903495]; leflunomide [PMID 28988120]; methotrexate [PMID 24449571]; nickel atom [PMID 24768652, 25583101]; nickel sulfate [PMID 22714537]; paracetamol [PMID 29067470, 33387578]; quercetin [PMID 19207037]; sodium arsenite [PMID 17879257, 29361514]; temozolomide [PMID 31758290].
CBX2 is affected by testosterone [PMID 21592394]; trichostatin A [PMID 24935251, 26272509, 27188386, 28542535]; valproic acid [PMID 19101580, 23179753, 26272509, 27188386, 28001369, 29154799].
CBX2 is in a complex with RORA.